a 1-arachidonoyl-2-acyl-sn-glycerol (cpd43552) in ModelSEED biochemistry

formula C24H37O5R, charge 0; SMILES *C(=O)O[C@@H](CO)COC(=O)CCC/C=C\C/C=C\C/C=C\C/C=C\CCCCC

MetaCyc 1-Arachidonoyl-2-Acyl-Glycerols

Formed in:
- H2O + a 1-arachidonoyl-2-acyl-sn-glycerol 3-phosphate <=> Phosphate + a 1-arachidonoyl-2-acyl-sn-glycerol (rxn57975)
Consumed in:
- CDPcholine + a 1-arachidonoyl-2-acyl-sn-glycerol <=> CMP + H+ + a 1-arachidonoyl-2-acyl-sn-glycero-3-phosphocholine (rxn58459)